# PXY
Organism: Arabidopsis thaliana

Ligands in cell-cell communication lists:
- AT5G59305: listed by PlantPhoneDB; from STRING
- CHAL: listed by PlantPhoneDB; from STRING
- CLE40 (CLAVATA3/ESR (CLE)-related protein 40): listed by PlantPhoneDB; from STRING
- CLE41 (CLAVATA3/ESR (CLE)-related protein 41): listed by PlantPhoneDB; from STRING; from literature
- CLE42 (CLAVATA3/ESR (CLE)-related protein 42): listed by PlantPhoneDB; from STRING
- CLE44 (CLAVATA3/ESR (CLE)-related protein 44): listed by PlantPhoneDB; from STRING; from literature
- CLE9 (CLAVATA3/ESR (CLE)-related protein 9): listed by PlantPhoneDB; from STRING
- CLL2: listed by PlantPhoneDB; from STRING
- CLV3 (Protein CLAVATA 3): listed by PlantPhoneDB; from STRING
- LURE1.2 (Protein LURE 1.2): listed by PlantPhoneDB; from IntAct; from literature